PRDX4
Organism: Homo sapiens

Complexes listed under this subunit:
- PRDX4 x10, TXNDC5 [PDB; PDB:8eky]
- PRDX4 x2, ERP44 x2 [PDB; PDB:5hqp]
- HT_DM_Cluster381: PRDX4, KLK14, KLK11 [Compleat; PMID 22036573]
- PRDX4 x10 [PDB; PDB:4rqx, PDB:3tjk, PDB:3tkr, PDB:3tkp, PDB:3tjb, PDB:3tjg, PDB:2pn8, PDB:3tjf]